Pdcd10 (MGI:MGI:1928396)
Organism: Mus musculus
Type: Gene Ontology causal activity model

Annotated activities:
- Pdcd10 acts causally upstream of or within cellular response to leukemia inhibitory factor [expression pattern: PMID 20439489]
- Pdcd10 has protein binding; input Ccm2 [physical interaction: PMID 22898778]